Biosynthesis of calyculin A, phosphocalyculin A, calyculinamide A, dephosphonocalyculin A in uncultured Candidatus Entotheonella sp.

Organism: uncultured Candidatus Entotheonella sp. (NCBI taxon 312019)
Biosynthetic class: NRPS, Type I (thioesterases calI (Type I)); PKS, Trans-AT type I
Locus: AB933566.1. Evidence linking the locus to the compound: Enzymatic assays
Annotation: completeness complete, quality questionable.

Compounds
- calyculin A: C50H81N4O15P, 1008.5436 Da; SMILES C[C@H]1[C@@H](C[C@@]2(C([C@H]([C@H](O2)[C@H](C[C@@H]([C@H](C)[C@@H]([C@H](C)/C=C(\C)/C(=C/C=C/C(=C\C#N)/C)/C)O)O)OC)OP(=O)(O)O)(C)C)O[C@H]1C/C=C/C3=COC(=N3)[C@@H](C)CCNC(=O)[C@H]([C@H]([C@H](COC)N(C)C)O)O)O; bioactivity: cytotoxic; database ids pubchem:5311365
- phosphocalyculin A: C50H82N4O18P2, 1088.5099 Da; SMILES COC[C@H](N(C)C)[C@H](O)[C@H](O)C(NCC[C@H](C)C1=NC(/C=C/C[C@H]2[C@@H](C)[C@H](O)CC3(C(C)(C)[C@@H](OP(O)(OP(O)(O)=O)=O)[C@@H]([C@@H](OC)C[C@H](O)[C@H](C)[C@H](O)[C@H](C)/C=C(C)/C(C)=C/C=C/C(C)=C\[N+]#[C-])O3)O2)=CO1)=O; bioactivity: cytotoxic
- calyculinamide A: C50H83N4O16P, 1026.5542 Da; SMILES C[C@H]1[C@@H](C[C@@]2(C([C@H]([C@H](O2)[C@H](C[C@@H]([C@H](C)[C@@H]([C@H](C)/C=C(\C)/C(=C/C=C/C(=C/C(=O)N)/C)/C)O)O)OC)OP(=O)(O)O)(C)C)O[C@H]1C/C=C/C3=COC(=N3)[C@@H](C)CCNC(=O)[C@H]([C@H]([C@H](COC)N(C)C)O)O)O; bioactivity: cytotoxic; database ids pubchem:10011292, chemspider:10476583
- dephosphonocalyculin A: C50H80N4O12, 928.5773 Da; SMILES COC[C@H](N(C)C)[C@H](O)[C@H](O)C(NCC[C@H](C)C1=NC(/C=C/C[C@H]2[C@@H](C)[C@H](O)CC3(C(C)(C)[C@@H](O)[C@@H]([C@@H](OC)C[C@H](O)[C@H](C)[C@H](O)[C@H](C)/C=C(C)/C(C)=C/C=C/C(C)=C\[N+]#[C-])O3)O2)=CO1)=O; bioactivity: cytotoxic

Genes, in cluster order
- calY (BAP05573.1; 787 aa, + strand): calY. role: scaffold biosynthesis; domain order PKS_AT
- calX (BAP05574.1; 82 aa, + strand): calX. role: scaffold biosynthesis; domain order PP-binding
- calW (BAP05575.1; 409 aa, + strand): calW. role: scaffold biosynthesis; domain order PKS_KS(Enediyne-KS)
- calV (BAP05576.1; 132 aa, + strand): calV
- calU (BAP05577.1; 706 aa, + strand): calU. role: transport
- calT (BAP05578.1; 424 aa, + strand): calT. role: scaffold biosynthesis
- calS (BAP05579.1; 268 aa, + strand): calS. role: scaffold biosynthesis; domain order ECH
- calR (BAP05580.1; 245 aa, + strand): calR. role: scaffold biosynthesis; domain order ECH
- calQ (BAP05581.1; 377 aa, + strand): calQ. role: tailoring (shown by activity assay); domains APH
- calP (BAP05582.1; 231 aa, + strand): calP. role: tailoring
- calO (BAP05583.1; 269 aa, - strand): calO. role: resistance/immunity
- calN (BAP05584.1; 423 aa, - strand): calN
- calM (BAP05585.1; 232 aa, + strand): calM. role: tailoring
- calL (BAP05586.1; 384 aa, + strand): calL
- calK (BAP05587.1; 397 aa, + strand): calK
- calJ (BAP05588.1; 563 aa, + strand): calJ
- calA (BAP05589.1; 3785 aa, + strand): calA. role: scaffold biosynthesis; domain order AMP-binding - PCP - nMT - PKS_KS(Trans-AT-KS) - Trans-AT_docking - PP-binding - PKS_KS(Trans-AT-KS) - Trans-AT_docking - PKS_KR - PP-binding
- calB (BAP05590.1; 6683 aa, + strand): calB. role: scaffold biosynthesis; domain order PKS_KS(Trans-AT-KS) - Trans-AT_docking - PP-binding - Condensation_LCL - AMP-binding - PCP - PKS_KS(Trans-AT-KS) - Trans-AT_docking - PKS_DH2 - PKS_KR - cMT - ACP - ACP - PKS_ER - PKS_KS(Trans-AT-KS) - Trans-AT_docking - ACP - PKS_KS(Trans-AT-KS) - PP-binding - Trans-AT_docking - ACP - Heterocyclization - Heterocyclization
- calC (BAP05591.1; 4626 aa, + strand): calC. role: scaffold biosynthesis; domain order AMP-binding - PP-binding - PKS_KS(Trans-AT-KS) - Trans-AT_docking - PKS_PP - PKS_KS(Trans-AT-KS) - Trans-AT_docking - PKS_DH2 - PKS_KR - PP-binding - PKS_KS(Trans-AT-KS) - Trans-AT_docking - PKS_KR - PP-binding
- calD (BAP05592.1; 375 aa, + strand): calD. role: tailoring
- calE (BAP05593.1; 7932 aa, + strand): calE. role: scaffold biosynthesis; domain order PKS_KS(Trans-AT-KS) - PKS_DH - PP-binding - PKS_KS(Trans-AT-KS) - PP-binding - PKS_KS(Trans-AT-KS) - Trans-AT_docking - PKS_KR - cMT - PKS_PP - PKS_KS(Trans-AT-KS) - Trans-AT_docking - PKS_KR - PKS_PP - PKS_KS(Trans-AT-KS) - Trans-AT_docking - ACP - PKS_KS(Trans-AT-KS) - PP-binding - Trans-AT_docking - cMT - ACP_beta - PKS_PP - PKS_KS(Trans-AT-KS) - Trans-AT_docking - PKS_KR - ACP
- calF (BAP05594.1; 5858 aa, + strand): calF. role: scaffold biosynthesis; domain order PKS_KS(Trans-AT-KS) - ACP - PKS_KS(Trans-AT-KS) - PKS_PP - Trans-AT_docking - PKS_KR - ACP - PKS_KS(Trans-AT-KS) - Trans-AT_docking - oMT - PP-binding - PKS_KS(Trans-AT-KS) - Trans-AT_docking - PKS_KR - cMT - PKS_PP - PKS_KS(Trans-AT-KS) - Trans-AT_docking - PKS_KR
- calG (BAP05595.1; 5808 aa, + strand): calG. role: scaffold biosynthesis; domain order cMT - ACP - PKS_KS(Trans-AT-KS) - Trans-AT_docking - PKS_DH2 - PKS_KR - cMT - PKS_PP - PKS_KS(Trans-AT-KS) - Trans-AT_docking - ACP_beta - ACP_beta - PKS_KS(Trans-AT-KS) - PP-binding - Trans-AT_docking - PKS_DH2 - PKS_KR - PP-binding - PKS_KS(Trans-AT-KS) - Trans-AT_docking
- calH (BAP05596.1; 4808 aa, + strand): calH. role: scaffold biosynthesis; domain order ECH - ACP_beta - ACP_beta - PKS_KS(Trans-AT-KS) - Trans-AT_docking - PP-binding - Condensation_LCL - AMP-binding - PCP - PKS_KS(Trans-AT-KS) - Trans-AT_docking - PKS_DH2 - PKS_KR - PKS_PP - PKS_KS(Trans-AT-KS)
- calI (BAP05597.1; 2674 aa, + strand): calI. role: scaffold biosynthesis; domain order PKS_DH2 - PKS_PP - PKS_KS(Trans-AT-KS) - Trans-AT_docking - ACP - Condensation_LCL - AMP-binding - PCP - Thioesterase

Assembly line
Module 0 on calA (NRPS type1): adenylation selecting serine [Sequence-based prediction] - methyltransferase
Module 1 on calA (PKS trans at): ketosynthase - methyltransferase - ACP
Module 2 on calA (PKS trans at): ketosynthase - methyltransferase - ACP
Module 3 on calB (PKS trans at): ketosynthase - ACP
Module 4 on calB (NRPS type1): condensation (LCL) - adenylation selecting glycine [Sequence-based prediction]
Module 5 on calB (PKS trans at): ketosynthase - dehydratase - ketoreductase - enoylreductase - ACP
Module 6 on calB (PKS trans at): ketosynthase - ACP
Module 7 on calB (PKS trans at): ketosynthase - ACP
Module 8 on calC (NRPS type1): adenylation selecting serine [Sequence-based prediction]
Module 9 on calC (PKS trans at): ketosynthase - oxidase - ACP
Module 10 on calC (PKS trans at): ketosynthase - dehydratase - ketoreductase - oxidase - ACP
Module 11 on calC (PKS trans at): ketosynthase - ketoreductase - oxidase - ACP
Module 12 on calE (PKS trans at): ketosynthase - dehydratase - ACP
Module 13 on calE (PKS trans at): ketosynthase
Module 14 on calE (PKS trans at): ketosynthase - ketoreductase - ACP
Module 15 on calE (PKS trans at): ketosynthase - ketoreductase - ACP
Module 16 on calE (PKS trans at): ketosynthase
Module 17 on calE (PKS trans at): ketosynthase - ACP
Module 18 on calE (PKS trans at): ketosynthase - ketoreductase
Module 19 on calF (PKS trans at): ketosynthase - ACP
Module 20 on calF (PKS trans at): ketosynthase - ketoreductase - ACP
Module 21 on calF (PKS trans at): ketosynthase - ACP
Module 22 on calF (PKS trans at): ketosynthase - ketoreductase - ACP
Module 23 on calF, calG (PKS trans at): ketosynthase - ketoreductase - methyltransferase - ACP
Module 24 on calG (PKS trans at): ketosynthase - dehydratase - ketoreductase - methyltransferase - ACP
Module 25 on calG (PKS trans at): ketosynthase - methyltransferase
Module 26 on calG (PKS trans at): ketosynthase - dehydratase - ketoreductase - methyltransferase - ACP
Module 27 on calG (PKS trans at): ketosynthase - methyltransferase
Module 28 on calH (PKS trans at): ketosynthase
Module 29 on calH (NRPS type1): condensation (LCL) - adenylation selecting alanine [Sequence-based prediction]
Module 30 on calH (PKS trans at): ketosynthase - dehydratase - ketoreductase
Module 31 on calH, calI (PKS trans at): ketosynthase - dehydratase - ACP
Module 32 on calI (PKS trans at): ketosynthase
Module 33 on calI (NRPS type1): condensation (LCL) - adenylation selecting serine [Sequence-based prediction]

References: PMID 24974231, PMID 20161975, PMID 11671610, PMID 11927256